MNXR186500: reaction in the MetaNetX namespace

Reaction: hexadecanoyl-AMP + ACP = AMP
Not balanced or not checked.
Compounds:
- hexadecanoyl-AMP (MNXM147120; chebi:83627), C26H43N5O8P, charge -1, SMILES CCCCCCCCCCCCCCCC(=O)OP(=O)([O-])OC[C@H]1O[C@@H](N2C=NC3=C2N=CN=C3N)[C@H](O)[C@@H]1O
- ACP (MNXM740696; seedM:cpd11493)
- AMP (MNXM728294; chebi:456215), C10H12N5O7P, charge -2, SMILES NC1=NC=NC2=C1N=CN2[C@@H]1O[C@H](COP(=O)([O-])[O-])[C@@H](O)[C@H]1O

The same reaction in each source database:
- ModelSEED rxn45784: ACP + (hexadecanoyl)adenylate = AMP + H+
